Organism: Shouchella clausii (strain KSM-K16) (Alkalihalobacillus clausii)

Member: Bifunctional protein FolD, gene folD (ABC3388), UniProt Q5WCI9, EC 1.5.1.5, 3.5.4.9
  (6R)-5,10-methylene-5,6,7,8-tetrahydrofolate + NADP(+) = (6R)-5,10-methenyltetrahydrofolate + NADPH [RHEA:22812]
  (6R)-5,10-methenyltetrahydrofolate + H2O = (6R)-10-formyltetrahydrofolate + H(+) [RHEA:23700]
  Function: Catalyzes the oxidation of 5,10-methylenetetrahydrofolate to 5,10-methenyltetrahydrofolate and then the hydrolysis of 5,10-methenyltetrahydrofolate to 10-formyltetrahydrofolate.
  Evidence for the pathway: by sequence model
Member: Serine hydroxymethyltransferase, gene glyA (ABC3863), UniProt Q5WB66, EC 2.1.2.1
  (6R)-5,10-methylene-5,6,7,8-tetrahydrofolate + glycine + H2O = (6S)-5,6,7,8-tetrahydrofolate + L-serine [RHEA:15481]
  Cofactors: pyridoxal 5'-phosphate
  Location: Cytoplasm
  Evidence for the pathway: by sequence model

Pathway: tetrahydrofolate interconversion (one-carbon metabolism) in Shouchella clausii (strain KSM-K16) (Alkalihalobacillus clausii).
